putrescine degradation V

Source: MetaCyc pathway diagram

Identifier: PWY-3

Processes:
1. putrescine + pyruvate => 4-aminobutanal + ala
   catalysed by: polyamine aminotransferase; SpuC
2. H2O + 4-aminobutanal + NAD+ => NADH + 4-aminobutanoate + 2 H+
   catalysed by: PatD; betaine aldehyde / aminoaldehyde dehydrogenase [peroxisome]; guanidinobutyraldehyde dehydrogenase / aminobutyraldehyde dehydrogenase; 4-trimethylaminobutyraldehyde dehydrogenase; KauB; PuuC
